Relations of Homo sapiens RNY3P2 in Comparative Toxicogenomics Database, through Pathway Commons

RNY3P2 is affected by sulforaphane [PMID 26833863].